Caption: Scheme of the molecular basis of the Wnt pathway. A central role in indirect mechanotransduction is played by Wnt signaling. In the inactive state, the key component β-catenin (β-cat) is constantly degraded by the destruction complex consisting of AXIN, adenomatous polyposis coli (APC), glycogen synthase kinase 3 (GSK3) and casein kinase 1 (CK1). In the active state, initiated by Wnt-binding to the receptor complex Frizzled (Fz) and Low-density lipoprotein receptor-related protein (LRP), the recruitment of Dishevelled (DVL) occurs. This further recruits components of the destruction complex, such as AXIN. Subsequently, β-catenin accumulates in the cytosol and translocates into the nucleus where it acts as a co-activator of transcription factors (TCF). β-catenin is regulated by the inhibitor of β-catenin and TCF-4 (ICAT).
Paper: ROS Dependent Wnt/β-Catenin Pathway and Its Regulation on Defined Micro-Pillars—A Combined In Vitro and In Silico Study. Susanne Staehlke, et al. Cells. 2020 Aug;9(8):1784. PMC7464713, S1
Pathway figure: Scheme of the molecular basis of the Wnt pathway
